MNXR170908: reaction in the MetaNetX namespace

Reaction: N-terminal L-aspartyl-L-aspartyl-L-aspartyl-[protein] + acetyl-CoA = N-terminal N-acetyl-L-aspartyl-L-aspartyl-L-aspartyl-[protein] + CoA
Not balanced or not checked.
Compounds:
- N-terminal L-aspartyl-L-aspartyl-L-aspartyl-[protein] (MNXM1090986; rheaG:14863)
- acetyl-CoA (MNXM1104266; chebi:57288), C23H34N7O17P3S, charge -4, SMILES CC(=O)SCCNC(=O)CCNC(=O)[C@H](O)C(C)(C)COP(=O)([O-])OP(=O)([O-])OC[C@H]1O[C@@H](N2C=NC3=C2N=CN=C3N)[C@H](O)[C@@H]1OP(=O)([O-])[O-]
- N-terminal N-acetyl-L-aspartyl-L-aspartyl-L-aspartyl-[protein] (MNXM1090987; rheaG:14864)
- CoA (MNXM727276; chebi:57287), C21H32N7O16P3S, charge -4, SMILES CC(C)(COP(=O)([O-])OP(=O)([O-])OC[C@H]1O[C@@H](N2C=NC3=C2N=CN=C3N)[C@H](O)[C@@H]1OP(=O)([O-])[O-])[C@@H](O)C(=O)NCCC(=O)NCCS

The same reaction in each source database:
- Rhea 57328: N-terminal L-aspartyl-L-aspartyl-L-aspartyl-[protein] + acetyl-CoA = N-terminal N-acetyl-L-aspartyl-L-aspartyl-L-aspartyl-[protein] + CoA + H(+)
